prolinedithiocarbamate
Homo sapiens, Comparative Toxicogenomics Database, MeSH C066229

Prolinedithiocarbamate affects the expression of protein:
- CDH1, ITGB1, MMP2, MMP9, VIM (PMID 25476160)

Prolinedithiocarbamate results in decreased expression of protein:
- MMP2, MMP9, RELA, TLR4 (PMID 27279714)

Prolinedithiocarbamate results in decreased secretion of protein:
- IL1B, IL6 (PMID 31004595)

Prolinedithiocarbamate results in increased expression of protein:
- CDH1 (PMID 27279714)

Prolinedithiocarbamate results in decreased expression of protein modified form:
- RELA (PMID 29793316)

Prolinedithiocarbamate results in increased expression of mRNA:
- SESN2 (PMID 18951928)

Prolinedithiocarbamate results in increased phosphorylation of protein:
- TP53 (PMID 18951928)

Interactions in context:
- prolinedithiocarbamate inhibits the reaction [Arsenic Trioxide results in increased expression of ABCG2 mRNA] (PMID 29274627)
- prolinedithiocarbamate inhibits the reaction [Arsenic Trioxide results in increased expression of ABCG2 protein] (PMID 29274627)
- prolinedithiocarbamate inhibits the reaction [AGT protein results in increased expression of CCL2 mRNA] (PMID 16705055)
- prolinedithiocarbamate inhibits the reaction [Lipopolysaccharides results in increased expression of AHR mRNA] (PMID 24302727)
- Acetylcysteine inhibits the reaction [[Zinc Sulfate co-treated with prolinedithiocarbamate] affects the localization of AIFM1 protein] (PMID 18951928)
- N,N,N',N'-tetrakis(2-pyridylmethyl)ethylenediamine inhibits the reaction [[Zinc Sulfate co-treated with prolinedithiocarbamate] affects the localization of AIFM1 protein] (PMID 18951928)
- [Zinc Sulfate co-treated with prolinedithiocarbamate] affects the localization of AIFM1 protein (PMID 18951928)
- prolinedithiocarbamate inhibits the reaction [sodium arsenite results in increased phosphorylation of AKT1 protein] (PMID 12614848)
- prolinedithiocarbamate inhibits the reaction [TNF protein results in increased phosphorylation of AKT1 protein] (PMID 24613819)
- prolinedithiocarbamate inhibits the reaction [Histamine results in decreased expression of AQP5 protein] (PMID 29452068)
- [prolinedithiocarbamate analog co-treated with cupric chloride] results in increased expression of BAX protein (PMID 21035945)
- [prolinedithiocarbamate analog co-treated with cupric chloride] results in increased activity of CASP3 protein (PMID 21035945)
- benzyloxycarbonyl-valyl-alanyl-aspartic acid analog inhibits the reaction [[prolinedithiocarbamate analog co-treated with cupric chloride] results in increased activity of CASP7 protein] (PMID 21035945)
- [prolinedithiocarbamate analog co-treated with cupric chloride] results in increased activity of CASP7 protein (PMID 21035945)
- prolinedithiocarbamate inhibits the reaction [Particulate Matter results in increased expression of CCL11 mRNA] (PMID 12576300)
- prolinedithiocarbamate inhibits the reaction [Particulate Matter results in increased expression of CCL11 protein] (PMID 12576300)
- prolinedithiocarbamate inhibits the reaction [Vehicle Emissions results in increased expression of CCL11 mRNA] (PMID 12576300)
- prolinedithiocarbamate inhibits the reaction [Vehicle Emissions results in increased expression of CCL11 protein] (PMID 12576300)
- prolinedithiocarbamate inhibits the reaction [sodium arsenite results in increased expression of CCND1 protein] (PMID 29528074)
- Quercetin promotes the reaction [prolinedithiocarbamate results in increased expression of CDH1 protein] (PMID 27279714)
- prolinedithiocarbamate inhibits the reaction [Lipopolysaccharides results in decreased expression of CES1 mRNA] (PMID 21237253)
- prolinedithiocarbamate inhibits the reaction [Lipopolysaccharides results in decreased expression of CES2 mRNA] (PMID 21237253)
- prolinedithiocarbamate inhibits the reaction [Histamine results in decreased phosphorylation of CREB1 protein] (PMID 29452068)
- prolinedithiocarbamate inhibits the reaction [Particulate Matter results in increased secretion of CSF2 protein] (PMID 10645887)
- prolinedithiocarbamate inhibits the reaction [Vehicle Emissions results in increased secretion of CSF2 protein] (PMID 10645887)
- prolinedithiocarbamate inhibits the reaction [TNF results in increased expression of CX3CL1 mRNA] (PMID 19493461)
- prolinedithiocarbamate inhibits the reaction [Bilirubin results in increased expression of CXCL8 mRNA] (PMID 27578021)
- prolinedithiocarbamate inhibits the reaction [Cadmium Chloride results in increased secretion of CXCL8 protein] (PMID 17391980)
- prolinedithiocarbamate inhibits the reaction [deoxynivalenol results in increased expression of CXCL8 protein] (PMID 18308354)
- prolinedithiocarbamate inhibits the reaction [Histamine results in increased expression of CXCL8 mRNA] (PMID 29452068)
- prolinedithiocarbamate inhibits the reaction [Histamine results in increased secretion of CXCL8 protein] (PMID 29452068)
- prolinedithiocarbamate inhibits the reaction [Particulate Matter results in increased expression of CXCL8 mRNA] (PMID 10202011)
- prolinedithiocarbamate inhibits the reaction [Particulate Matter results in increased expression of CXCL8 protein] (PMID 16076765)
- prolinedithiocarbamate inhibits the reaction [Vehicle Emissions results in increased expression of CXCL8 mRNA] (PMID 10202011)
- prolinedithiocarbamate inhibits the reaction [Vehicle Emissions results in increased expression of CXCL8 protein] (PMID 16076765)
- prolinedithiocarbamate inhibits the reaction [Vehicle Emissions results in increased secretion of CXCL8 mRNA] (PMID 10696066)
- prolinedithiocarbamate inhibits the reaction [Vehicle Emissions results in increased secretion of CXCL8 protein] (PMID 10696066)
- prolinedithiocarbamate inhibits the reaction [Lipopolysaccharides results in increased expression of CYP1A1 mRNA] (PMID 24302727)
- prolinedithiocarbamate inhibits the reaction [Norepinephrine results in increased expression of F3 mRNA] (PMID 23114885)
- prolinedithiocarbamate inhibits the reaction [Methylnitronitrosoguanidine results in increased expression of ICAM1 protein] (PMID 22001597)
- prolinedithiocarbamate inhibits the reaction [Norepinephrine results in increased expression of ICAM1 mRNA] (PMID 23114885)
- prolinedithiocarbamate inhibits the reaction [Particulate Matter results in increased expression of ICAM1 mRNA] (PMID 10792388)
- prolinedithiocarbamate inhibits the reaction [Particulate Matter results in increased expression of ICAM1 protein] (PMID 10792388)
- prolinedithiocarbamate inhibits the reaction [TNF protein results in increased expression of ICAM1 protein] (PMID 30268796)
- prolinedithiocarbamate inhibits the reaction [Vehicle Emissions results in increased expression of ICAM1 mRNA] (PMID 10792388)
- prolinedithiocarbamate inhibits the reaction [Vehicle Emissions results in increased expression of ICAM1 protein] (PMID 10792388)
- prolinedithiocarbamate inhibits the reaction [IL1B protein affects the localization of NFKB1 protein] (PMID 22727857)
- prolinedithiocarbamate inhibits the reaction [IL1B protein affects the localization of RELA protein] (PMID 22727857)
- prolinedithiocarbamate inhibits the reaction [IL1B protein results in increased expression of IL6 protein] (PMID 22727857)
- prolinedithiocarbamate inhibits the reaction [IL1B protein results in increased secretion of Dinoprostone] (PMID 22727857)
- prolinedithiocarbamate inhibits the reaction [Asbestos, Crocidolite results in increased secretion of IL6 protein] (PMID 21762757)
- prolinedithiocarbamate inhibits the reaction [[bisphenol A co-treated with Tetradecanoylphorbol Acetate] results in increased expression of IL6 protein] (PMID 25128825)
- prolinedithiocarbamate inhibits the reaction [calcium silicate results in increased secretion of IL6 protein] (PMID 21762757)
- prolinedithiocarbamate inhibits the reaction [Diethylhexyl Phthalate results in increased expression of IL6 mRNA] (PMID 32991955)
- prolinedithiocarbamate inhibits the reaction [Histamine results in increased expression of IL6 mRNA] (PMID 29452068)
- prolinedithiocarbamate inhibits the reaction [Histamine results in increased secretion of IL6 protein] (PMID 29452068)
- Quercetin promotes the reaction [prolinedithiocarbamate results in decreased expression of MMP2 protein] (PMID 27279714)
- prolinedithiocarbamate inhibits the reaction [TNF protein results in increased activity of MMP9 protein] (PMID 24613819)
- prolinedithiocarbamate inhibits the reaction [TNF protein results in increased expression of MMP9 mRNA] (PMID 24613819)
- prolinedithiocarbamate promotes the reaction [butein results in decreased expression of MMP9 protein] (PMID 20696233)
- Quercetin promotes the reaction [prolinedithiocarbamate results in decreased expression of MMP9 protein] (PMID 27279714)
- prolinedithiocarbamate inhibits the reaction [Histamine results in increased expression of MUC5AC mRNA] (PMID 29452068)
- prolinedithiocarbamate inhibits the reaction [Histamine results in increased secretion of MUC5AC protein] (PMID 29452068)
- prolinedithiocarbamate inhibits the reaction [Norepinephrine affects the localization of NFKB1 protein] (PMID 23114885)
- [prolinedithiocarbamate analog co-treated with cupric chloride] results in increased cleavage of PARP1 protein (PMID 21035945)
- [prolinedithiocarbamate analog co-treated with cupric chloride] results in increased expression of PMAIP1 protein (PMID 21035945)
- prolinedithiocarbamate inhibits the reaction [TNF results in increased expression of PTGS2 protein] (PMID 19493461)
- prolinedithiocarbamate inhibits the reaction [TNF protein results in increased secretion of PTX3 protein] (PMID 30268796)
- prolinedithiocarbamate inhibits the reaction [Norepinephrine affects the localization of REL protein] (PMID 23114885)
- prolinedithiocarbamate inhibits the reaction [Norepinephrine affects the localization of RELA protein] (PMID 23114885)
- prolinedithiocarbamate inhibits the reaction [TNF protein results in increased expression of RELA protein] (PMID 30268796)
- Quercetin promotes the reaction [prolinedithiocarbamate results in decreased expression of RELA protein] (PMID 27279714)
- Zinc Sulfate inhibits the reaction [prolinedithiocarbamate results in increased expression of SESN2 mRNA] (PMID 18951928)
- prolinedithiocarbamate inhibits the reaction [SLC11A2 protein results in increased uptake of Iron] (PMID 16984886)
- prolinedithiocarbamate inhibits the reaction [Norepinephrine results in increased expression of SOD2 mRNA] (PMID 23114885)
- prolinedithiocarbamate inhibits the reaction [lipopolysaccharide, Escherichia coli O111 B4 results in increased expression of STS protein] (PMID 26220752)
- prolinedithiocarbamate inhibits the reaction [Tetradecanoylphorbol Acetate results in increased expression of STS protein] (PMID 26220752)
- prolinedithiocarbamate inhibits the reaction [TNF protein results in increased expression of STS protein] (PMID 26220752)
- Quercetin promotes the reaction [prolinedithiocarbamate results in decreased expression of TLR4 protein] (PMID 27279714)
- prolinedithiocarbamate inhibits the reaction [[bisphenol A co-treated with Tetradecanoylphorbol Acetate] results in increased expression of TNF protein] (PMID 25128825)
- prolinedithiocarbamate inhibits the reaction [[Calcimycin co-treated with Tetradecanoylphorbol Acetate] results in increased secretion of TNF protein] (PMID 21515303)
- prolinedithiocarbamate inhibits the reaction [Diethylhexyl Phthalate results in increased expression of TNF mRNA] (PMID 32991955)
- prolinedithiocarbamate inhibits the reaction [Diethylhexyl Phthalate results in increased expression of TNF protein] (PMID 32991955)
- prolinedithiocarbamate inhibits the reaction [Lipopolysaccharides results in increased expression of TNF mRNA] (PMID 27578021)
- prolinedithiocarbamate inhibits the reaction [TNF protein results in increased expression of VCAM1 protein] (PMID 30268796)
- prolinedithiocarbamate inhibits the reaction [TNF protein results in increased expression of VEGFA mRNA] (PMID 24613819)
- prolinedithiocarbamate inhibits the reaction [TNF protein results in increased secretion of VEGFA protein] (PMID 24613819)
- [Acetylcysteine co-treated with N,N,N',N'-tetrakis(2-pyridylmethyl)ethylenediamine] inhibits the reaction [[Zinc Sulfate co-treated with prolinedithiocarbamate] results in decreased expression of TP53 protein] (PMID 18951928)
- Acetylcysteine inhibits the reaction [[Zinc Sulfate co-treated with prolinedithiocarbamate] results in decreased expression of TP53 protein] (PMID 18951928)
- benzyloxycarbonylleucyl-leucyl-leucine aldehyde inhibits the reaction [[Zinc Sulfate co-treated with prolinedithiocarbamate] results in decreased expression of TP53 protein] (PMID 18951928)
- N,N,N',N'-tetrakis(2-pyridylmethyl)ethylenediamine inhibits the reaction [[Zinc Sulfate co-treated with prolinedithiocarbamate] results in decreased expression of TP53 protein] (PMID 18951928)
- [Zinc Sulfate co-treated with prolinedithiocarbamate] results in decreased expression of TP53 protein (PMID 18951928)
- Zinc Sulfate inhibits the reaction [prolinedithiocarbamate results in increased phosphorylation of TP53 protein] (PMID 18951928)
- prolinedithiocarbamate inhibits the reaction [cobaltous chloride results in increased secretion of VEGFA protein] (PMID 25815440)

Effects on cell and tissue processes:
- benzyloxycarbonyl-valyl-alanyl-aspartic acid analog inhibits the reaction [[prolinedithiocarbamate analog co-treated with cupric chloride] results in increased apoptotic process], in Breast, Cell Line, Tumor (PMID 21035945)
- [prolinedithiocarbamate analog co-treated with cupric chloride] results in increased apoptotic process, in Breast, Cell Line, Tumor (PMID 21035945)
- prolinedithiocarbamate inhibits the reaction [CSF2 results in decreased apoptotic process], in Eosinophils, Cells, Cultured (PMID 17504796)
- prolinedithiocarbamate inhibits the reaction [flavone results in increased apoptotic process], in HT29 Cells (PMID 15289867)
- prolinedithiocarbamate inhibits the reaction [flavone results in increased apoptotic process], in Colon, Cell Line, Tumor (PMID 15289867)
- prolinedithiocarbamate inhibits the reaction [IL5 results in decreased apoptotic process], in Eosinophils, Cells, Cultured (PMID 17504796)
- prolinedithiocarbamate promotes the reaction [Arsenic Trioxide results in increased apoptotic process], in Hep G2 Cells (PMID 25972196)
- prolinedithiocarbamate promotes the reaction [Arsenic Trioxide results in increased apoptotic process], in A549 Cells (PMID 29274627)
- prolinedithiocarbamate results in increased apoptotic process, in Synoviocytes, Cell Line, Transformed (PMID 31004595)
- [prolinedithiocarbamate results in increased cellular response to X-ray] which results in increased cell death, in Hep G2 Cells (PMID 28346727)
- [prolinedithiocarbamate results in increased cellular response to X-ray] which results in increased cell death, in Liver, Cell Line, Tumor (PMID 28346727)
- prolinedithiocarbamate promotes the reaction [Arsenic Trioxide results in decreased cell growth], in A549 Cells (PMID 29274627)
- prolinedithiocarbamate results in decreased cell migration, in Liver, Cell Line, Tumor (PMID 25476160)
- [prolinedithiocarbamate analog co-treated with cupric chloride] results in decreased cell population proliferation, in Breast, Cell Line, Tumor (PMID 21035945)
- prolinedithiocarbamate promotes the reaction [Arsenic Trioxide results in decreased cell population proliferation], in Hep G2 Cells (PMID 25972196)
- prolinedithiocarbamate promotes the reaction [Arsenic Trioxide results in decreased cell population proliferation], in A549 Cells (PMID 29274627)
- prolinedithiocarbamate results in decreased cellular metabolic process, in Synoviocytes, Cell Line, Transformed (PMID 31004595)
- prolinedithiocarbamate results in decreased cellular response to reactive oxygen species, in Human Umbilical Vein Endothelial Cells, Cell Line (PMID 22683914)
- [prolinedithiocarbamate results in decreased cellular response to reactive oxygen species] which results in decreased positive regulation of NF-kappaB transcription factor activity, in Human Umbilical Vein Endothelial Cells, Cell Line (PMID 22683914)
- prolinedithiocarbamate results in increased cellular response to X-ray, in Hep G2 Cells (PMID 28346727)
- prolinedithiocarbamate results in increased cellular response to X-ray, in Liver, Cell Line, Tumor (PMID 28346727)
- prolinedithiocarbamate results in decreased nitric oxide biosynthetic process, in Synoviocytes, Cell Line, Transformed (PMID 31004595)
- prolinedithiocarbamate results in decreased prostaglandin biosynthetic process, in Synoviocytes, Cell Line, Transformed (PMID 31004595)
- [prolinedithiocarbamate results in decreased prostaglandin biosynthetic process] which results in decreased abundance of Dinoprostone, in Synoviocytes, Cell Line, Transformed (PMID 31004595)
- prolinedithiocarbamate promotes the reaction [Arsenic Trioxide results in increased reactive oxygen species biosynthetic process], in A549 Cells (PMID 29274627)
- prolinedithiocarbamate inhibits the reaction [Quercetin results in decreased wound healing, spreading of cells], in Caco-2 Cells (PMID 27279714)
- prolinedithiocarbamate results in decreased wound healing, spreading of cells, in Brain, Astrocytes, Cell Line, Tumor (PMID 30549224)
